6-carboxy-2-demethylmenaquinol-8 (cpd47560) in ModelSEED biochemistry

formula C51H71O4, charge -1, mass 748.12; SMILES CC(C)=CCC/C(C)=C/CC/C(C)=C/CC/C(C)=C/CC/C(C)=C/CC/C(C)=C/CC/C(C)=C/CC/C(C)=C/Cc1cc(O)c2ccc(C(=O)[O-])cc2c1O; InChIKey HXSTVRJUCRUIJD-STGMVRLJSA-M

MetaCyc CPD-24832

Formed in:
- Farnesylfarnesylgeraniol + 1,4-Dihydroxy-6-naphthoate => PPi + 6-carboxy-2-demethylmenaquinol-8 (rxn59336)
Consumed in:
- H+ + 6-carboxy-2-demethylmenaquinol-8 => CO2 + 2-Demethylmenaquinol 8 (rxn60178)